MNXR172060: diacylglycerol O-acyltransferase

Reaction: 1,2-Dipalmitoyl glycerol (MNXM1099606) + hexanoyl-CoA (MNXM1103616) = 1,2-Dipalmitoyl-3-hexanoyl glycerol (MNXM1099607) + CoA (MNXM727276)
Not balanced or not checked.
EC numbers: 2.3.1.20 (diacylglycerol O-acyltransferase)

The same reaction in each source database:
- SABIO-RK 14158: Hexanoyl-CoA + 1,2-Dipalmitoyl glycerol = Coenzyme A + 1,2-Dipalmitoyl-3-hexanoyl glycerol
